Organism: Homo sapiens
Type: enzyme
Location: Nucleus
General function: Involved in sequence-specific DNA binding transcription factor activity
Specific function: High affinity receptor for triiodothyronine
Domains: Hormone_recep (PF00104), zf-C4 (PF00105)

Associated metabolites
Liothyronine; Dextrothyroxine (PMID 17315033, 12668276, 17016423, 17139284, 12776178, 10592235, 16099238)

Gene Ontology
Component: nucleus; intracellular membrane-bounded organelle; organelle; membrane-bounded organelle
Function: cation binding; sequence-specific dna binding; ligand-dependent nuclear receptor activity; steroid hormone receptor activity; sequence-specific dna binding transcription factor activity; thyroid hormone receptor activity; zinc ion binding; transition metal ion binding; binding; metal ion binding; ion binding; dna binding; nucleic acid binding; receptor activity; molecular transducer activity; signal transducer activity
Process: regulation of transcription, dna-dependent; biological regulation; regulation of biological process; regulation of metabolic process; regulation of transcription; regulation of gene expression; regulation of macromolecule metabolic process

References
PMID 14702039, PMID 15489334, PMID 11971969, PMID 7746322, PMID 3034496, PMID 2879243, PMID 1973914, PMID 15105435, PMID 7528740, PMID 10713182, PMID 2510172, PMID 2153155, PMID 1846005, PMID 1661299, PMID 1653889, PMID 1563081, PMID 1314846, PMID 1619012, PMID 1587388, PMID 1324420, PMID 8381821, PMID 8514853, PMID 8175986, PMID 7833659, PMID 8664910, PMID 8889584, PMID 10660344, PMID 16804041, PMID 19268523

Protein: Thyroid hormone receptor beta (gene THRB, UniProt P10828, HMDBP02896, locus 3p24.2); also called Nuclear receptor subfamily 1 group A member 2, c-erbA-2, c-erbA-beta